Organism: Homo sapiens

Regulation collected from pathway and interaction resources:
1. AR (Androgen receptor) regulates transcription of [this gene product] [HTRIdb; PMID 20610535]
2. FOXP3 (Forkhead box protein P3) regulates transcription of [this gene product] [HTRIdb; PMID 20554955]

Intercellular roles and location: intracellular

Target: AGAP3
Identifier: Q96P47
Protein name: Arf-GAP with GTPase, ANK repeat and PH domain-containing protein 3